# SAMD1
Organism: Homo sapiens

Complexes listed under this subunit:
SAMD1 x5 [PDB; PDB:6luk, PDB:6luj]
SAMD1, L3MBTL3 [PDB, hu.MAP2; PDB:8y77]